Kinetic measurements of one enzymatic reaction
Homo sapiens: cystinyl aminopeptidase (EC 3.4.11.3), LNPEP (Q9UIQ6). Source: Mutational analysis of the active site of human insulin-regulated aminopeptidase (PMID 11121108).
  forward direction; rate law Michaelis-Menten; recombinant; pH 7.4, 37 °C; Vmax 3.267e-08 ± 3.833e-09 M s^-1, concentration(unknown compound) 0.025 mg/ml, Km(L-Cysteine-p-nitroanilide) 0.000331 ± 4.5e-05 M

Reaction: H2O + L-Cysteine-p-nitroanilide <-> L-Cysteine + 4-Nitroaniline (SABIO-RK)